YAP/TEAD/c‐Jun/IRS2
YAP‐TEAD up‐regulates IRS2 expression to induce and deteriorate oesophageal cancer. Xiangming Xu, et al. J Cell Mol Med. 2021 Mar;25(5):2584-2595. PMC7933937, F6

Schematic diagram of YAP/TEAD/c‐Jun/IRS2. YAP positively regulates IRS2 expression, thus inducing and deteriorating ESCC via the JNK/c‐Jun pathway. ESCC, squamous cell carcinoma; YAP, Yes‐associated protein

Candidate Homo sapiens genes, from OCR of the figure and alias matching: YY1AP1, JUN, IRS2
